EC 1.1.1.214: 2-dehydropantolactone reductase (Si-specific) (BRENDA)
Reaction: (R)-pantolactone + NADP+ = 2-dehydropantolactone + NADPH + H+
Class: Oxidoreductases > Acting on the CH-OH group of donors > With NAD+ or NADP+ as acceptor
Synonyms: 2-dehydropantoyl-lactone reductase (B-specific), 2-ketopantoyl lactone reductase, 2-oxopantoyl lactone reductase, conjugated polyketone reductase, conjugated polyketone reductase C2, CORT_0G03830, CPR, CPR-C1, CPR-C2, ketopantoyl lactone reductase, NADPH-dependent conjugated polyketone reductase, NADPH-dependent ketopantoyl lactone reductase, nicotinamide adenine dinucleotide phosphate-dependent ketopantoyl lactone reductase
MetaCyc pathways: phosphopantothenate biosynthesis II

Protein in Candida parapsilosis: cpr-c2 (Q76L36), cpr-c1 (Q76L37) (cpr-c2 (Q76L36): isozyme CPR-C2; 2 isozymes CPR-C1 and CPR-C2; cpr-c1 (Q76L37): isozyme CPR-C1; 2 isozymes CPR-C1 and CPR-C2) [Kataoka 2004]; cpr-c2 (Q76L36) [Qin 2013a]; cpr-c1 (Q76L37) [Qin 2013b]
Natural substrates and products in Candida parapsilosis: (R)-pantolactone + NADP+ -> 2-dehydropantolactone + NADPH [Kataoka 2004]; (R)-pantolactone + NADP+ <=> 2-dehydropantolactone + NADPH + H+ [Qin 2013a, Qin 2013b]; 2-dehydropantolactone + NADPH + H+ <=> (R)-pantolactone + NADP+ (the enzyme reduces ketopantoyl lactone to D-pantoyl lactone in a strictly stereospecific manner) [Qin 2013a]; 2-dehydropantolactone + NADPH + H+ <=> (R)-pantolactone + NADP+ (the enzyme enzyme reduces ketopantoyl lactone to D-pantoyl lactone in a strictly stereospecific manner) [Qin 2013b]
Substrates and products in Candida parapsilosis: (R)-pantolactone + NADP+ -> 2-dehydropantolactone + NADPH (i.e. ketopantoyl lactone) [Kataoka 2004]; structural basis of the substrate specificity, overview. Enzyme CPR-C2 adopts a triose-phosphate isomerase barrel fold at the core of the structure. Binding with the cofactor NADPH induces conformational changes in which Thr27 and Lys28 move 15 and 5.0 A, respectively, in the close vicinity of the adenosine 2'-phosphate group of NADPH to form hydrogen bonds, substrate binding modeling [Qin 2013a]; 2-dehydropantolactone + NADPH + H+ <=> (R)-pantolactone + NADP+ (the enzyme reduces ketopantoyl lactone to D-pantoyl lactone in a NADPH-dependent and stereospecific manner.) [Qin 2013b]; the enzyme does not reduce typical AKR substrates such as 4-nitrobenzaldehyde and pyridine-3-aldehyde, but does reduce alpha-diketones such as ketopantoyl lactone to D-pantoyl lactone in a stereospecific manner [Qin 2013b]
Cofactors in Candida parapsilosis: NADP+ [Kataoka 2004, Qin 2013a, Qin 2013b]; NADPH [Qin 2013a]; NADPH (CPR-C1 has a conserved GXGTX motif, but a binding mode for recognizing the adenosine 2'-phosphate group of NADPH, binding structure, overview) [Qin 2013b]
Inhibitors (-) in Candida parapsilosis: (R)-pantolactone (substrate inhibition of the recombinant isozyme expressed in Escherichia coli at a concentration above 10 mg/ml) [Kataoka 2004]
Specific activity in Candida parapsilosis: 5.03 µmol/min/mg (recombinant isozyme CPR-C2 in cell extract of expressing Escherichia coli cells in absence of IPTG) [Kataoka 2004]; 19.3 µmol/min/mg (recombinant isozyme CPR-C1 in cell extract of expressing Escherichia coli cells in absence of IPTG) [Kataoka 2004]; 23.6 µmol/min/mg (purified recombinant detagged wild-type enzyme, pH and temperature not specified in the publication) [Qin 2013a]
Function in Candida parapsilosis: evolution (the conjugated polyketone reductase C2 (CPR-C2) from Candida parapsilosis IFO 0708 belongs to the aldo-keto reductase, AKR, superfamily) [Qin 2013a]; catalytic tetrad in the active site of CPR-C2/NADPH [Qin 2013a]; evolution (the conjugated polyketone reductase C2 (CPR-C1) from Candida parapsilosis IFO 0708 belongs to the aldo-keto reductase, AKR, superfamily) [Qin 2013b]; CPR-C1 adopted a triose-phosphate isomerase (TIM) barrel fold at the core of the structure in which Thr25 and Lys26 of the GXGTX motif bind uniquely to the adenosine 2-phosphate group of NADPH. Homology structure modeling, overview [Qin 2013b]
Variants in Candida parapsilosis: D58A (site-directed mutagenesis, the mutant shows 4.82% of wild-type activity) [Qin 2013a]; F299A (site-directed mutagenesis, the mutant shows 19.1% of wild-type activity) [Qin 2013a]; F300A (site-directed mutagenesis, the mutant shows 17.8% of wild-type activity) [Qin 2013a]; H125A (site-directed mutagenesis, the mutant shows 1.5% of wild-type activity) [Qin 2013a]; K264A (site-directed mutagenesis, the mutant shows 65.7% of wild-type activity) [Qin 2013a]; K28A (site-directed mutagenesis, the mutant shows 71.1% of wild-type activity) [Qin 2013a]; K30A (site-directed mutagenesis, the mutant shows 55.1% of wild-type activity) [Qin 2013a]; K88A (site-directed mutagenesis, inactive mutant) [Qin 2013a]; R267A (site-directed mutagenesis, the mutant shows 8.43% of wild-type activity) [Qin 2013a]; T27A (site-directed mutagenesis, the mutant shows 5.75% of wild-type activity) [Qin 2013a]; Y63A (site-directed mutagenesis, the mutant shows 0.17% of wild-type activity) [Qin 2013a]
Subunits in Candida parapsilosis: x * 36000, recombinant isozyme CPR-C2, SDS-PAGE [Kataoka 2004]; x * 38000, recombinant isozyme CPR-C1, SDS-PAGE [Kataoka 2004]; x * 35000, about, sequence calculation [Qin 2013b]; CPR-C1 has 12 alpha-helices, 10 beta-strands, and five 310-helices, and adopts a triose-phosphate isomerase (TIM) barrel fold at the core of the structure in which Thr25 and Lys26 of the GXGTX motif bind uniquely to the adenosine 2-phosphate group of NADPH [Qin 2013b]
Molecular weight in Candida parapsilosis: 36000 Da (x * 36000, recombinant isozyme CPR-C2, SDS-PAGE) [Kataoka 2004]; 38000 Da (x * 38000, recombinant isozyme CPR-C1, SDS-PAGE) [Kataoka 2004]; 35000 Da [Qin 2013b]
pH optimum in Candida parapsilosis: 9 (about) [Kataoka 2004]
pH range in Candida parapsilosis: 4-9 [Kataoka 2004]
Temperature optimum in Candida parapsilosis: 28 °C (assay at) [Kataoka 2004]
Crystal structure in Candida parapsilosis: purified enzyme in apoform and in complex with NADPH, mixing of 0.001 ml of 15 mg/ml protein in 20 mM Tris-HCl, pH 8.0, with 0.001 ml of reservoir solution consisting of 0.1 M Tris-HCl, pH 8.1, and 23% w/v PEG 3350 at 20°C, for the enzyme-NADPH complexed crystals, the protein in 20 mM Tris-HCl, pH 8.0, and 5 mM MADPH, is mixed with 0.1 M TrisHCl, pH 7.4, and 256% w/v PEG 3350, X-ray diffraction structure determination and analysis at 1.70 A and 1.80 A resolution, respectively, molecular replacement method [Qin 2013a]; purified enzyme in complex with NADPH, sitting drop vapor diffusion method, mixing of 0.001 ml of 15 mg/ml protein in 20 mM Tris-HCl, pH 8.0, and 5 mM NADPH, with 0.001 ml of reservoir solution containing 0.1 M Tris-HCl, pH 8.5, 25% w/v PEG 3350, and 0.2 M NaCl, 20°C, 2 days, X-ray diffraction structure determination and analysis at 2.20 A resolution, molecular replacement and modeling [Qin 2013b]
Cloning in Candida parapsilosis: isozyme CPR-C2, DNA and amino acid sequence determination and analysis, overexpression of the isozyme in Escherichia coli strain BL21(DE3), addition of IPTG highly decreases the expression rate of the isozyme [Kataoka 2004]; isozymes CPR-C1, DNA and amino acid sequence determination and analysis, overexpression of the isozyme in Escherichia coli strain BL21(DE3), addition of IPTG highly decreases the expression rate of the isozyme [Kataoka 2004]; gene cpr-c2, recombinant expression of His-tagged enzyme in Escherichia coli strain Rosetta (DE3) [Qin 2013a]
Purification in Candida parapsilosis: recombinant His-tagged enzyme from Escherichia coli strain Rosetta (DE3) by nickel affinity chromatography, and tag cleavage by thrombin, followed by anion exchange chromatography, gel filtration, and dialysis [Qin 2013a]
Application in Candida parapsilosis: synthesis (enzyme is useful for production of chiral alcohols) [Kataoka 2004]
Names used in Candida parapsilosis: CPR-C1 [Kataoka 2004, Qin 2013b]; CPR-C2 [Kataoka 2004, Qin 2013a]; ketopantoyl lactone reductase [Kataoka 2004]; conjugated polyketone reductase C2 [Qin 2013a]; NADPH-dependent ketopantoyl lactone reductase [Qin 2013a, Qin 2013b]; nicotinamide adenine dinucleotide phosphate-dependent ketopantoyl lactone reductase [Qin 2013a]; conjugated polyketone reductase [Qin 2013b]; NADPH-dependent conjugated polyketone reductase [Qin 2013b]

Protein in Candida dubliniensis: studied in [Cheng 2019]; CPR-C2 (B9WJQ5) [Cheng 2020, Pei 2020]
Substrates and products in Candida dubliniensis: 2-dehydropantolactone + NADPH + H+ -> (R)-pantolactone + NADP+ [Cheng 2019]; (R)-pantolactone + NADP+ -> 2-dehydropantolactone + NADPH + H+ [Pei 2020]
Metals and ions in Candida dubliniensis: Ag+ (1 mM, no residual activity) [Cheng 2019]; Co2+ (1 mM, 75.3% residual activity) [Cheng 2019]; Cu2+ (1 mM, 29.7% residual activity) [Cheng 2019]; EDTA (1 mM, 85.7% residual activity) [Cheng 2019]; Fe2+ (1 mM, 66.8% residual activity) [Cheng 2019]; Mg2+ (1 mM, 56.8% residual activity) [Cheng 2019]; Mg2+ (1 mM, 77.6% residual activity) [Cheng 2019]; Ni2+ (1 mM, 88.5% residual activity) [Cheng 2019]; Pb2+ (1 mM, no residual activity) [Cheng 2019]; Zn2+ (1 mM, 10.8% residual activity) [Cheng 2019]
KM in Candida dubliniensis: 0.484 mM for 2-dehydropantolactone (wild-type, pH 7, 30°C) [Cheng 2019]; 3.5 mM for 2-dehydropantolactone (mutant T30A, pH 7, 30°C) [Cheng 2019]; 20.4 mM for 2-dehydropantolactone (mutant H128A, pH 7, 30°C) [Cheng 2019]
kcat in Candida dubliniensis: 6 s-1 for 2-dehydropantolactone (mutant H128A, pH 7, 30°C) [Cheng 2019]; 15.5 s-1 for 2-dehydropantolactone (mutant T30A, pH 7, 30°C) [Cheng 2019]; 59 s-1 for 2-dehydropantolactone (wild-type, pH 7, 30°C) [Cheng 2019]
kcat/KM in Candida dubliniensis: 0.295 mM-1 s-1 for 2-dehydropantolactone (mutant H128A, pH 7, 30°C) [Cheng 2019]; 4.43 mM-1 s-1 for 2-dehydropantolactone (mutant T30A, pH 7, 30°C) [Cheng 2019]; 122 mM-1 s-1 for 2-dehydropantolactone (wild-type, pH 7, 30°C) [Cheng 2019]
Function in Candida dubliniensis: metabolism (residue Tyr66 functions as a proton donor following hydrogen transfer from NADPH. Thr30 and His128 are critical residues to bind and orient substrate 2-dehydropantolactone) [Cheng 2019]
Variants in Candida dubliniensis: H128A (about 20% of wild-type activity) [Cheng 2019]; W30A (about 54% of wild-type activity) [Cheng 2019]; Y66A (complete loss of activity) [Cheng 2019]
Cloning in Candida dubliniensis: expression in Escherichia coli [Cheng 2019]
Purification in Candida dubliniensis: recombinant protein [Cheng 2019]
Application in Candida dubliniensis: synthesis (in a continuous feeding reaction, 200 mM ketopantolactone is reduced to (R)-pantolactone with 98% conversion and 99% enantiomeric excess within 2.0 h) [Cheng 2019]; synthesis (use of polyketone reductase (CPR), glucose dehydrogenase (GDH) and coenzyme NADP+ in organic-inorganic hybrid nanoflowers (hNFs) for the asymmetric reduction of ketopantolactone to synthesize (R)-(-)-pantolactone. The sodium alginate-coated hNF reactor successfully catalyzes the asymmetric synthesis of (R)-pantolactone, with satisfactory stereoselectivity and reusability in repeated batches) [Cheng 2020]; synthesis (whole-cell biotransformation process to produce D-pantolactone in a biphasic reaction system. Recombinant CPR and glucose dehydrogenase are co-expressed in Escherichia coli to simultaneously achieve the synthesis of D-PL and the regeneration of NADPH. Presence of 15% dichloromethane significantly inhibits the hydrolysis of ketopantolactone. In a fed-batch system, the D-pantolactone concentration reaches 0.77 mol per l in the reaction mixture at 7 h, and its enantiomeric excess is 99%) [Pei 2020]
Names used in Candida dubliniensis: CPR [Cheng 2019]; CPR-C2 [Pei 2020]

Protein in Candida orthopsilosis: CORT_0G03830 (H8XA83) [Wang 2019]
Substrates and products in Candida orthopsilosis: 2-dehydropantolactone + NADPH + H+ -> (R)-pantolactone + NADP+ [Wang 2019]
Inhibitors (-) in Candida orthopsilosis: Ag+ (1 mM, complete inhibition) [Wang 2019]; Co2+ (1 mM, 81.9% residual activity) [Wang 2019]; Cu2+ (1 mM, 67.8% residual activity) [Wang 2019]; EDTA (1 mM, 72.9% residual activity) [Wang 2019]; Fe2+ (1 mM, 81% residual activity) [Wang 2019]; Mg2+ (1 mM, 67.6% residual activity; 1 mM, 80.2% residual activity) [Wang 2019]; not inhibitory: 1 mM Ni2+ or Ca2+ [Wang 2019]; Pb2+ (1 mM, complete inhibition) [Wang 2019]; Zn2+ (1 mM, 71.7% residual activity) [Wang 2019]
KM in Candida orthopsilosis: 1.3 mM for 2-dehydropantolactone (pH 7, 30°C) [Wang 2019]
Subunits in Candida orthopsilosis: x * 37000, SDS-PAGE and calculated from sequence [Wang 2019]
pH optimum in Candida orthopsilosis: 6.5 [Wang 2019]
pH range in Candida orthopsilosis: 6-8 (more than 40% of maximum activity) [Wang 2019]
Temperature optimum in Candida orthopsilosis: 40 °C [Wang 2019]
Crystal structure in Candida orthopsilosis: homology modeling of structure and docking analysis. Structure reveals a triosephosphate isomerase barrel fold comprised of eight beta-strands and eight alpha-helices [Wang 2019]
Cloning in Candida orthopsilosis: expression in Escherichia coli [Wang 2019]
Names used in Candida orthopsilosis: CORT_0G03830 [Wang 2019]

Protein in Spinacia oleracea: studied in [Julliard 1994]
Natural substrates and products in Spinacia oleracea: ketopantoyl lactone + NADPH -> pantoyl lactone + NADP+ (product: the enzyme is involved in pantothenate biosynthesis, pantoyl lactone, the putative product of the reaction, together with beta-alanine and ATP are the substrate of pantothenate synthase) [Julliard 1994]
Substrates and products in Spinacia oleracea: acenaphthenequinone -> ? [Julliard 1994]; bornanedione + NADPH -> ? [Julliard 1994]; isatin + NADPH -> ? [Julliard 1994]; ketopantoyl lactone + NADPH -> pantoyl lactone + NADP+ [Julliard 1994]
Inhibitors (-) in Spinacia oleracea: 2-keto-4-hydroxybutyrolactone (strong and uncompetitive inhibitor) [Julliard 1994]; substituted 2,5-dioxopyrrolidines (strong and uncompetitive inhibitors) [Julliard 1994]
Localisation in Spinacia oleracea: chloroplast [Julliard 1994]
Subunits in Spinacia oleracea: monomer (1 * 33000-36000) [Julliard 1994]
Molecular weight in Spinacia oleracea: 33000-36000 Da [Julliard 1994]
Purification in Spinacia oleracea: using affinity chromatography on Red-Agarose and several subsequent ion exchange steps [Julliard 1994]

Protein in Candida parapsilosis IFO 0708: cpr-c2 (Q76L36), cpr-c1 (Q76L37) (cpr-c2 (Q76L36): isozyme CPR-C2; 2 isozymes CPR-C1 and CPR-C2; cpr-c1 (Q76L37): isozyme CPR-C1; 2 isozymes CPR-C1 and CPR-C2) [Kataoka 2004]; cpr-c2 (Q76L36) [Qin 2013a]; cpr-c1 (Q76L37) [Qin 2013b]
Natural substrates and products in Candida parapsilosis IFO 0708: (R)-pantolactone + NADP+ -> 2-dehydropantolactone + NADPH [Kataoka 2004]; (R)-pantolactone + NADP+ <=> 2-dehydropantolactone + NADPH + H+ [Qin 2013a, Qin 2013b]; 2-dehydropantolactone + NADPH + H+ <=> (R)-pantolactone + NADP+ (the enzyme reduces ketopantoyl lactone to D-pantoyl lactone in a strictly stereospecific manner) [Qin 2013a]; 2-dehydropantolactone + NADPH + H+ <=> (R)-pantolactone + NADP+ (the enzyme enzyme reduces ketopantoyl lactone to D-pantoyl lactone in a strictly stereospecific manner) [Qin 2013b]
Substrates and products in Candida parapsilosis IFO 0708: (R)-pantolactone + NADP+ -> 2-dehydropantolactone + NADPH (i.e. ketopantoyl lactone) [Kataoka 2004]; structural basis of the substrate specificity, overview. Enzyme CPR-C2 adopts a triose-phosphate isomerase barrel fold at the core of the structure. Binding with the cofactor NADPH induces conformational changes in which Thr27 and Lys28 move 15 and 5.0 A, respectively, in the close vicinity of the adenosine 2'-phosphate group of NADPH to form hydrogen bonds, substrate binding modeling [Qin 2013a]; 2-dehydropantolactone + NADPH + H+ <=> (R)-pantolactone + NADP+ (the enzyme reduces ketopantoyl lactone to D-pantoyl lactone in a NADPH-dependent and stereospecific manner.) [Qin 2013b]; the enzyme does not reduce typical AKR substrates such as 4-nitrobenzaldehyde and pyridine-3-aldehyde, but does reduce alpha-diketones such as ketopantoyl lactone to D-pantoyl lactone in a stereospecific manner [Qin 2013b]

Protein in Escherichia coli: studied in [Wilken 1975]
Natural substrates and products in Escherichia coli: the physiological substrate for the enzyme is uncertain, the physiological function of the enzyme is unknown [Wilken 1975]
Substrates and products in Escherichia coli: keto-omega-methylpantoyl lactone + NADPH -> methylpantoyl lactone + NADP+ (the only compound other than ketopantoyl lactone which is a substrate, 73% relative activity to ketopantoyl lactone with form A enzyme, 56% relative activity to ketopantoyl lactone with form B enzyme) [Wilken 1975]; ketopantoyl lactone + NADPH -> pantoyl lactone + NADP+ [Wilken 1975]; both forms of the enzyme are B-specific, the enzyme exhibits opposite stereospecificity from that observed with the Saccharomyces cerevisiae enzyme, which is A-specific, less than 5% relative activity to ketopantoyl lactone with the following 2-keto-gamma-lactones: 2-keto-4-hydroxy-3-methylbutyric acid-gamma-lactone, 2-keto-4-hydroxybutyric acid-gamma-lactone [Wilken 1975]
Cofactors in Escherichia coli: no activity observed with NADH [Wilken 1975]; NADPH [Wilken 1975]
Purification in Escherichia coli: form A and form B of the enzyme obtained separated by rupture, centrifugation and column chromatography on DEAE-cellulose and hydroxylapatite [Wilken 1975]

Protein in Candida dubliniensis CD36: studied in [Cheng 2019]; CPR-C2 (B9WJQ5) [Cheng 2020, Pei 2020]
Substrates and products in Candida dubliniensis CD36: 2-dehydropantolactone + NADPH + H+ -> (R)-pantolactone + NADP+ [Cheng 2019]; (R)-pantolactone + NADP+ -> 2-dehydropantolactone + NADPH + H+ [Pei 2020]

Protein in Candida orthopsilosis 90-125: CORT_0G03830 (H8XA83) [Wang 2019]

References:
[Wilken 1975] Wilken, D.R.; King, H.L.; Dyar, R.E. Ketopantoic acid and ketopantoyl lactone reductases. Stereospecificity of transfer of hydrogen from reduced nicotinamide adenine dinucleotide phosphate (1975), J. Biol. Chem., 250, 2311-2314.
[Julliard 1994] Julliard, J.H. Purification and characterization of oxopantoyl lactone reductase from higher plants: role in pantothenate synthesis (1994), Bot. Acta, 107, 191-200.
[Kataoka 2004] Kataoka, M.; Delacruz-Hidalgo, A.R.G.; Akond, M.A.; Sakuradani, E.; Kita, K.; Shimizu, S. Gene cloning and overexpression of two conjugated polyketone reductases, novel aldo-keto reductase family enzymes, of Candida parapsilosis. Investigation of hydroxamic acids as laccase-mediators for pulp bleaching (2004), Appl. Microbiol. Biotechnol., 64, 359-366.
[Qin 2013a] Qin, H.M.; Yamamura, A.; Miyakawa, T.; Kataoka, M.; Nagai, T.; Kitamura, N.; Urano, N.; Maruoka, S.; Ohtsuka, J.; Nagata, K.; Shimizu, S.; Tanokura, M. Structure of conjugated polyketone reductase from Candida parapsilosis IFO 0708 reveals conformational changes for substrate recognition upon NADPH binding (2013), Appl. Microbiol. Biotechnol., 98, 243-249.
[Qin 2013b] Qin, H.M.; Yamamura, A.; Miyakawa, T.; Kataoka, M.; Maruoka, S.; Ohtsuka, J.; Nagata, K.; Shimizu, S.; Tanokura, M. Crystal structure of conjugated polyketone reductase (CPR-C1) from Candida parapsilosis IFO 0708 complexed with NADPH (2013), Proteins, 81, 2059-2063.
[Cheng 2019] Cheng, P.; Wang, J.; Wu, Y.; Jiang, X.; Pei, X.; Su, W. Recombinant expression and molecular insights into the catalytic mechanism of an NADPH-dependent conjugated polyketone reductase for the asymmetric synthesis of (R)-pantolactone (2019), Enzyme Microb. Technol., 126, 77-85 .
[Wang 2019] Wang, J.; Cheng, P.; Wu, Y.; Wang, A.; Liu, F.; Pei, X. Discovery of a new NADPH-dependent aldo-keto reductase from Candida orthopsilosis catalyzing the stereospecific synthesis of (R)-pantolactone by genome mining (2019), J. Biotechnol., 291, 26-34 .
[Cheng 2020] Cheng, P.; Tang, M.; Chen, Z.; Liu, W.; Jiang, X.; Pei, X.; Su, W. Dual-enzyme and NADPH co-embedded organic-inorganic hybrid nanoflowers prepared using biomimetic mineralization for the asymmetric synthesis of ( R)-(-)-pantolactone (2020), React. Chem. Eng., 5, 1973-1980 .
[Pei 2020] Pei, X.; Wang, J.; Zheng, H.; Cheng, P.; Wu, Y.; Wang, A.; Su, W. Highly efficient asymmetric reduction of ketopantolactone to D-(-)-pantolactone by Escherichia coli cells expressing recombinant conjugated polyketone reductase and glucose dehydrogenase in a fed-batch biphasic reaction system (2020), React. Chem. Eng., 5, 531-538 .